Transcription factor: Sp2 (Sp2 transcription factor)
Species: Mus musculus
Database: TRRUST v2
Content: regulatory links found by sentence-based text mining and checked by hand

Activated targets (1):
- B4galnt1 (beta-1,4-N-acetyl-galactosaminyl transferase 1): PMID 24102378

Repressed targets (1):
- Pcyt1a (phosphate cytidylyltransferase 1, choline, alpha isoform): PMID 10744779

Targets, direction not stated (7):
- Alox8 (arachidonate 8-lipoxygenase): PMID 14711820
- Col2a1 (collagen, type II, alpha 1): PMID 11447232
- Dhfr (dihydrofolate reductase): PMID 14726517
- Ets1 (Ets proto-oncogene 1, transcription factor): PMID 16300938
- Id3 (inhibitor of DNA binding 3): PMID 16216350
- Mgp (matrix Gla protein): PMID 19306294
- Ucp2 (uncoupling protein 2 (mitochondrial, proton carrier)): PMID 11150307
